impaired, Larval development leads to Death/Failure, Colony
Key event relationship 563, AOP-Wiki
Upstream event: impaired, Larval development
Downstream event: Death/Failure, Colony

Part of:
- Nicotinic acetylcholine receptor activation contributes to abnormal role change within the worker bee caste leading to colony death failure 1 (AOP 78)
- Abnormal role change in worker caste contributes to reduced brood care and leads to colony loss/failure (AOP 82)
- Decrease Glucose oxidase activity contributes to reduction of antiseptic in food and leads to colony loss/failure (AOP 86)
- Nicotinic acetylcholine receptor activation contributes to abnormal roll change within the worker bee caste leading to colony loss/failure 2 (AOP 90)